Type: protein
Organism: Homo sapiens

Targets:
1. [this protein] up-regulates the activity of GNA13 by binding. PMID 33886554, PMID 35302493
2. [this protein] up-regulates the activity of GNAI1 by binding. PMID 27287411, PMID 33886554
3. [this protein] up-regulates the activity of GNAO1 by binding. PMID 35302493
4. [this protein] up-regulates the activity of GNAS by binding. PMID 33886554, PMID 35302493

Regulator: GPR65
Identifier: Q8IYL9
Protein name: G protein-coupled receptor 65